Protein lipoylation via endogenous pathway in Cupriavidus taiwanensis (strain DSM 17343 / BCRC 17206 / CCUG 44338 / CIP 107171 / LMG 19424 / R1) (Ralstonia taiwanensis (strain LMG 19424))

Class: Protein modification

Sub-pathway: protein N(6)-(lipoyl)lysine from octanoyl-[acyl-carrier-protein]
Step 2 of 2: Lipoyl synthase, gene lipA (RALTA_A0063), UniProt B2AG37, EC 2.8.1.8
  [[Fe-S] cluster scaffold protein carrying a second [4Fe-4S](2+) cluster] + N(6)-octanoyl-L-lysyl-[protein] + 2 oxidized [2Fe-2S]-[ferredoxin] + 2 S-adenosyl-L-methionine + 4 H(+) = [[Fe-S] cluster scaffold protein] + N(6)-[(R)-dihydrolipoyl]-L-lysyl-[protein] + 4 Fe(3+) + 2 hydrogen sulfide + 2 5'-deoxyadenosine + 2 L-methionine + 2 reduced [2Fe-2S]-[ferredoxin] [RHEA:16585]
  Cofactors: [4Fe-4S] cluster
  Location: Cytoplasm
  Function: Catalyzes the radical-mediated insertion of two sulfur atoms into the C-6 and C-8 positions of the octanoyl moiety bound to the lipoyl domains of lipoate-dependent enzymes, thereby converting the octanoylated domains into lipoylated derivatives.
  Evidence for the pathway: by sequence model
